Regulon: MarR regulon
Organism: Citrobacter koseri ATCC BAA-895
Source: RegPrecise 3
Regulator type: Transcription factor
Regulation mode: repressor
Size: 3 genes in 1 operons
Method: comparative genomics reconstruction; positions are relative to the first gene's start codon
Biological process: Antibiotic resistance
Effector: Salicylate; Tetracycline; Chloramphenicol
Regulator family: MarR
Regulator locus tag: CKO_01551
Regulog: MarR - Enterobacteriales

Regulated operons:
- marR-marA-marB. Sites: TATATTTGCCTGGGCAATAGTA at -57 (score 6.7); ACTACTTGCCGGGGCAACCATT at -22 (score 6.7). Genes: marR (CKO_01551): DNA-binding transcriptional repressor MarR; marA (CKO_01552): DNA-binding transcriptional activator MarA; marB (CKO_01553): multiple antibiotic resistance protein.
